MNXR179808: R_R04869_c

Reaction: biocytin + Peptide = Holo-[carboxylase] + 3 H2O
Not balanced or not checked.
Compounds:
- biocytin (MNXM2981; chebi:195545), C16H28N4O4S, charge 0, SMILES [NH3+][C@@H](CCCCNC(=O)CCCC[C@@H]1SC[C@@H]2NC(=O)N[C@@H]21)C(=O)[O-]
- Peptide (MNXM729066; seedM:cpd11608)
- Holo-[carboxylase] (MNXM96075; keggC:C06250), C17H27N5O4S*2, charge 0, SMILES [*]NC(=O)[C@H](CCCCNC(=O)CCCC[C@@H]1SCC2NC(=O)NC21)NC([*])=O
- H2O (WATER; mnx:WATER), H2O, charge 0, SMILES [H]O[H]

The same reaction in each source database:
- ModelSEED rxn31455 (R_R04869_c): 3 H2O + Holo-[carboxylase] = Biocytin + Peptide
